ERR3 (SGD:S000004942)
GO-CAM causal activity model. Organism: Saccharomyces cerevisiae S288C.

Annotated activities:
- ERR3 has no recorded biological process [no data found: GO_REF:0000015]
- ERR3 has phosphopyruvate hydratase activity [genetic interaction: PMID 23359425]
Other statements:
- ERR3 (located in cytoplasm) [high throughput direct assay: PMID 11914276]